Curated chemical-gene interactions, Comparative Toxicogenomics Database
Organism: Homo sapiens

The compound binds to protein:
- HTR2C (PMID 18083778)
- HTR7 (PMID 20827463)

Interactions in context:
- N-Methyl-3,4-methylenedioxyamphetamine inhibits the reaction [the compound binds to HTR2C protein] (PMID 29458138)
- [the compound binds to and results in decreased activity of HTR7 protein] inhibits the reaction [5-carboxamidotryptamine results in increased abundance of Cyclic AMP] (PMID 14578406)
- the compound inhibits the reaction [Risperidone binds to and results in decreased activity of HTR7 protein] (PMID 20827463)

Compound: mesulergine (MeSH C031649)
